Parp1: innate immunity interactions
Curated in InnateDB. Organism: Mus musculus.

- Complex of 3 interactors (physical association). anti bait coimmunoprecipitation, fibroblast, embryonic fibroblast cell line, PMID 24356582
- Complex of 5 interactors (physical association). chromatin immunoprecipitation assay, fibroblast, embryonic fibroblast cell line, PMID 22246237
- Parp1 interacts with Il1b (physical association; Il1b dna). chromatin immunoprecipitation assay, microglial cell, brain, PMID 25161822
- Parp1 interacts with Tnf (physical association; Tnf dna). chromatin immunoprecipitation assay, microglial cell, brain, PMID 25161822